Target: TAS2R41
Class: G protein-coupled receptor
Family: Taste 2 receptors
Genes: human TAS2R41

Ligands:
- Approved drug: chloramphenicol (agonist; human; PMID 23632330)